The Bacterial Porin, OmpW (OmpW) Family (TC 1.B.39)

Transporter Classification Database family. Class 1: Channels/Pores; subclass 1.B: β-Barrel Porins. Superfamily: Outer Membrane Pore-forming Protein I (OMPP-I) Superfamily.

OmpW of Salmonella typhimurium has been shown to be required for the efficient efflux of methyl viologen and benzyl viologen (P. Youderian, personal communication). It functions in parallel with OmpD (NmpC in E. coli) which is the major Salmonella porin. OmpW is also the receptor for colicin S4. Homologues are found in many Gram-negative bacterial species including Pseudomonas, Azotobacter, Desulfitobacterium, Burkholderia, Xanthomonas, Rhodobacter, Ralstonia, Delftia and Rickettsia. One homologue is the major outer membrane protein, OprG of Pseudomonas aeruginosa (Gensberg et al., 1999). Another is the outer membrane protein, AlkL, probably involved in alkane transport (van Beilen et al., 1992). An x-ray structure of OmpW has been presented (Albrecht et al. 2006). OmpW exhibits fast internal motion and residual conformational entropy (O'Brien et al. 2020).